TRPML1-3 and TPC1-2 in the endocytic pathway
Endolysosomal Ca2+ Signalling and Cancer Hallmarks: Two-Pore Channels on the Move, TRPML1 Lags Behind!. Pawan Faris, et al. Cancers (Basel). 2019 Jan;11(1):27. PMC6356888, F2

TRPML1-3 and TPC1-2 in the endocytic pathway. Endosomal vesicles undergo cargo-dependent maturation (black arrows), membrane fusion (white arrows), and fission/budding (red arrow). The molecular identity of each intracellular compartment is defined by specific recruitment of small G proteins (Rab and Arf GTPases) and the composition of phosphoinositides (PIPs). Endolysosomal compartments are featured by a weak-to-highly acidic pH, which has therefore been indicated for each organelle. Many steps of the endocytic pathway are Ca2+-dependent due to the involvement of specific Ca2+-dependent decoders, such as calmodulin (CaM) and synaptotagmin VII (Syt), and Arf6. All the abbreviations are indicated on the left, with the exception of TGN (Trans Golgi Network).
